ginsenosidase type III
Rhea reaction RHEA:40735

Enzyme classification: EC 3.2.1.191, ginsenosidase type III
Equation: (20S)-ginsenoside Rb1 + 2 H2O = gypenoside LXXV + 2 D-glucose
Left side:
- (20S)-ginsenoside Rb1 [ginsenoside Rb1]: CHEBI:67989; formula C54H92O23, charge 0; SMILES CC(C)=CCC[C@](C)(O[C@@H]1O[C@H](CO[C@@H]2O[C@H](CO)[C@@H](O)[C@H](O)[C@H]2O)[C@@H](O)[C@H](O)[C@H]1O)[C@H]1CC[C@]2(C)[C@@H]1[C@H](O)C[C@@H]1[C@@]3(C)CC[C@H](O[C@@H]4O[C@H](CO)[C@@H](O)[C@H](O)[C@H]4O[C@@H]4O[C@H](CO)[C@@H](O)[C@H](O)[C@H]4O)C(C)(C)[C@@H]3CC[C@]12C
- 2 x H2O [water]: CHEBI:15377; formula H2O, charge 0; SMILES O
Right side:
- gypenoside LXXV: CHEBI:77156; formula C42H72O13, charge 0; SMILES CC(C)=CCC[C@](C)(O[C@@H]1O[C@H](CO[C@@H]2O[C@H](CO)[C@@H](O)[C@H](O)[C@H]2O)[C@@H](O)[C@H](O)[C@H]1O)[C@H]1CC[C@]2(C)[C@@H]1[C@H](O)C[C@@H]1[C@@]3(C)CC[C@H](O)C(C)(C)[C@@H]3CC[C@]12C
- 2 x D-glucose [D-glucopyranose]: CHEBI:4167; formula C6H12O6, charge 0; SMILES OC[C@H]1OC(O)[C@H](O)[C@@H](O)[C@@H]1O
Reaction SMILES (left to right): [H][C@]12C[C@@H](O)[C@]3([H])[C@@]([H])([C@](C)(CCC=C(C)C)O[C@@H]4O[C@H](CO[C@@H]5O[C@H](CO)[C@@H](O)[C@H](O)[C@H]5O)[C@@H](O)[C@H](O)[C@H]4O)CC[C@@]3(C)[C@]1(C)CC[C@@]1([H])C(C)(C)[C@@H](O[C@@H]3O[C@H](CO)[C@@H](O)[C@H](O)[C@H]3O[C@@H]3O[C@H](CO)[C@@H](O)[C@H](O)[C@H]3O)CC[C@]21C.[H]O[H].[H]O[H]>>[H][C@]12C[C@@H](O)[C@]3([H])[C@@]([H])([C@](C)(CCC=C(C)C)O[C@@H]4O[C@H](CO[C@@H]5O[C@H](CO)[C@@H](O)[C@H](O)[C@H]5O)[C@@H](O)[C@H](O)[C@H]4O)CC[C@@]3(C)[C@]1(C)CC[C@@]1([H])C(C)(C)[C@@H](O)CC[C@]21C.OC[C@H]1OC(O)[C@H](O)[C@@H](O)[C@@H]1O.OC[C@H]1OC(O)[C@H](O)[C@@H](O)[C@@H]1O
Status: approved, chemically balanced.
Cross-references: MetaCyc RXN-14618

Literature: PMID:22450790, PMID:23717145, PMID:20622122
